Tuba1b (MGI:MGI:107804)
Organism: Mus musculus
Type: Gene Ontology causal activity model

Annotated activities:
- Tuba1b has double-stranded RNA binding [sequence orthology: PMID 21266579]
- Tuba1b acts causally upstream of or within cellular response to interleukin-4 [direct assay: PMID 9798653]
- Tuba1b has protein binding; input Dysf [physical interaction: PMID 20405035]
- Tuba1b has protein binding; input Ypel4 [physical interaction: PMID 34354145]
Other statements:
- Tuba1b (located in cytoplasmic microtubule) [direct assay: PMID 19103752]